EC 3.1.3.56, inositol-polyphosphate 5-phosphatase (SABIO-RK enzyme)
Other names: type I inositol-polyphosphate phosphatase; 1D-myo-inositol-1,4,5-trisphosphate 5-phosphohydrolase; inositol trisphosphate phosphomonoesterase; InsP3/Ins(1,3,4,5)P4 5-phosphatase; inosine triphosphatase; D-myo-inositol 1,4,5-triphosphate 5-phosphatase; D-myo-inositol 1,4,5-trisphosphate 5-phosphatase; L-myo-inositol 1,4,5-trisphosphate-monoesterase; inositol phosphate 5-phosphomonoesterase; inositol-1,4,5-trisphosphate/1,3,4,5-tetrakisphosphate 5-phosphatase; Ins(1,4,5)P3 5-phosphatase; D-myo-inositol(1,4,5)/(1,3,4,5)-polyphosphate 5-phosphatase; inositol 1,4,5-trisphosphate phosphatase; inositol polyphosphate-5-phosphatase; myo-inositol-1,4,5-trisphosphate 5-phosphatase; inositol-1,4,5-trisphosphate 5-phosphatase
Class: Hydrolases > Acting on ester bonds > Phosphoric monoester hydrolases

Reactions measured:
- H2O + D-myo-Inositol 1,4,5-trisphosphate <-> Phosphate + 1D-myo-Inositol 1,4-bisphosphate
- H2O + 1D-myo-Inositol 1,3,4,5-tetrakisphosphate <-> Phosphate + 1D-myo-Inositol 1,3,4-trisphosphate